C5x-C8y:*-*:C2x+C5x+O5x-C8x+C8y+O1a; C5x-C8y:*-*:C5x+C8y+O5x-C8y+C8y+O1a
KEGG reaction class RC01720 (atom-type changes at the reaction centre, the different atoms and the matched atoms)

Substrate-product pairs
* Naphthalene-1,2-diol / 1,2-Naphthoquinone

Reactions
* Naphthalene-1,2-diol <=> 1,2-Naphthoquinone (R07017)

Pathways
* Metabolism of xenobiotics by cytochrome P450 (rn00980)
